# PNPLA2 (Patatin-like phospholipase domain-containing protein 2, Q96AD5), Homo sapiens

Lipid metabolism enzyme curated in SwissLipids (SLP:000000311). Curated reactions: 8.

- 2 1-(9Z)-octadecenoylglycerol => glycerol + 1,2-dioleoylglycerol [RHEA:38324]
- 1-(9Z)-octadecenoylglycerol + 1,2-dioleoylglycerol => 1,2,3-tri-(9Z-octadecenoyl)-sn-glycerol + glycerol [RHEA:38328]
- 1,3-di-(9Z-octadecenoyl)-sn-glycerol + 1-(9Z)-octadecenoylglycerol => glycerol + 1,2,3-tri-(9Z-octadecenoyl)-sn-glycerol [RHEA:38332]
- H2O + 1,2,3-tri-(9Z-octadecenoyl)-sn-glycerol => 1,3-di-(9Z-octadecenoyl)-sn-glycerol + (9Z)-octadecenoate + H+ [RHEA:38388]
- 1,2,3-tri-(9Z-octadecenoyl)-glycerol + H2O => (9Z)-octadecenoate + di-(9Z)-octadecenoylglycerol + H+ [RHEA:38576]
- 1,2,3-tri-(9Z-octadecenoyl)-glycerol + H2O => 1,2-di-(9Z-octadecenoyl)-glycerol + (9Z)-octadecenoate + H(+) [RHEA:38381]
- all-trans-retinol + 1,2,3-tri-(9Z-octadecenoyl)-sn-glycerol => all-trans-retinyl oleate + di-(9Z)-octadecenoylglycerol [RHEA:39988]
- H2O + Triacylglycerol => H+ + Diacylglycerol + Fatty acids [RHEA:12045]